# diacylglycerol cholinephosphotransferase
KEGG ortholog K00994
Symbol: CHPT1, CPT1
EC: 2.7.8.2

## Reactions catalysed
  CDP-choline + 1,2-Diacyl-sn-glycerol <=> CMP + Phosphatidylcholine (R01321)
  CDP-choline + 1-Alkyl-2-acetyl-sn-glycerol <=> CMP + 2-Acetyl-1-alkyl-sn-glycero-3-phosphocholine (R04321)
  CMP-N-trimethyl-2-aminoethylphosphonate + 1,2-Diacyl-sn-glycerol <=> CMP + Diacylglyceryl-N-trimethyl-2-aminoethylphosphonate (R04922)
  1-Alkyl-2-acylglycerol + CDP-choline <=> 1-Radyl-2-acyl-sn-glycero-3-phosphocholine + CMP (R07389)

## Pathways
  Phosphonate and phosphinate metabolism (map00440)
  Glycerophospholipid metabolism (map00564)
  Ether lipid metabolism (map00565)
  Metabolic pathways (map01100)
  Choline metabolism in cancer (map05231)

## Modules
  Phosphatidylcholine (PC) biosynthesis, choline => PC (M00090)

## Functional classification
  Enzymes > 2. Transferases > 2.7  Transferring phosphorus-containing groups > 2.7.8  Transferases for other substituted phosphate groups > 2.7.8.2  diacylglycerol cholinephosphotransferase

## Genes in model organisms
  Homo sapiens (human): CHPT1
  Mus musculus (house mouse): Chpt1
  Saccharomyces cerevisiae (budding yeast): CPT1
  Rattus norvegicus (rat): Chpt1
  Danio rerio (zebrafish): chpt1

## Cross-references
  GO: 0004142

## References
  Henneberry AL et al. Cloning, genomic organization, and characterization of a human cholinephosphotransferase. J Biol Chem 275:29808-15 (2000) doi:10.1074/jbc.M005786200
  Henneberry AL et al. The major sites of cellular phospholipid synthesis and molecular determinants of Fatty Acid and lipid head group specificity. Mol Biol Cell 13:3148-61 (2002) doi:10.1091/mbc.01-11-0540
